Automatic matches of the figure's words to Homo sapiens gene names (unchecked): CANX, PDIA3, CISH, ABCG2

Caption: Schematic illustration of plausible pathways for protein folding and degradation of ABCG2 WT and Q141K variant protein. BiP(Grp78) is one of the abundant ER chaperones and is closely related to cytosolic Hsp70. Because of its location, BiP can immediately interact with the unfolded nascent peptide chain and hence contribute to the translocation of nascent chains into the ER (). BiP reportedly has an ATPase domain and a peptide-binding domain that coordinate cycles of ATP hydrolysis and ADP exchange, which stimulate the binding and release of the unfolded protein, respectively (). During de novo synthesis in the ER, cysteine disulfide bonds are formed and oligosaccharides are added to asparagine (N-glycosylation) or serine residues (O-glycosylation) of glycoproteins. The ER has a unique oxidizing potential that supports disulfide bond formation during protein folding (). In addition to the well-known oxidoreductases, such as PDI and ERp57, many novel oxidoreductases have been identified over the past few years whose functions and substrates are unknown (, ). Some of them are likely to be involved in the formation of disulfide bonds at Cys592, Cys603, and Cys608 in the ABCG2 protein. Furthermore, N-linked glycans are added en block to proteins as “core oligosaccharides” (Glc3Man9GlcNAc2). In the ABCG2 protein, Asn596 is an N-glycosylation site (, ). Calnexin (CNX) is located near the translocon and can interact with nascent peptide chains of N-glycosylated proteins. N-linked glycans are subjected to extensive modification as glycoproteins mature and move through the ER via the Golgi apparatus to their final destination, for example the plasma membrane. After remaining in the plasma membrane domain for a certain period, ABCG2 WT is degraded by the endosome-lysosome pathway. In contrast, Q141K undergoes both lysosomal proteolysis and ubiquitination-mediated proteasomal degradation. The proteasomal degradation is inhibited by MG132.
Paper: Major SNP (Q141K) variant of Human ABC Transporter ABCG2 Undergoes Lysosomal and Proteasomal Degradations. Tomoka Furukawa, et al. Pharm Res. ;26(2):469-479. PMC2628956, F6
Pathway figure: Schematic illustration of plausible pathways for protein folding and degradation of ABCG2 WT and Q141K variant protein
